ADN salvage in Arabidopsis thaliana
Subsystem of OptFlux repository model Arabidopsis_core_model, a genome-scale metabolic model of Arabidopsis thaliana. It holds 4 reactions and 10 genes.

reaction | equation | compartment | EC | gene rule | PMID
ADNK_c: ADN kinase | ATP + Adenosine -> ADP + H+, proton + Adenosine 5-phosphate | cytosol | 2.7.1.20 | ADK1 [AT3G09820] or ADK2 [AT5G03300] | -
ADNN_c: ADN nucleosidase | H2O, water + Adenosine -> H+, proton + Ribose + Adenine | cytosol | 3.2.2.7 | URH1 [AT2G36310] | -
ADPRPPT_c: AD PRPP-transferase | Adenine + 5-Phosphoribosyl 1-pyrophosphate -> Diphosphate, Pyrophosphate + Adenosine 5-phosphate | cytosol | 2.4.2.7 | 2*(APT4 [AT4G12440] or APT5 [AT5G11160] or APT3 [AT4G22570] or APT1 [AT1G27450] or APT2 [AT1G80050]) | -
RibK_h: Ribokinase | ATP + Ribose -> H+, proton + ADP + Ribose 5-phosphate | chloroplast | 2.7.1.15 | AT1G17160 | -

Genes: ADK1, ADK2, URH1, 2*, APT4, APT5, APT3, APT1, APT2, AT1G17160